Organism: Picosynechococcus sp. (strain ATCC 27264 / PCC 7002 / PR-6) (Agmenellum quadruplicatum)

Sub-pathway: CTP from UDP
Step 2 of 2: CTP synthase, gene pyrG (SYNPCC7002_A1420), UniProt B1XMC5, EC 6.3.4.2
  UTP + L-glutamine + ATP + H2O = CTP + L-glutamate + ADP + phosphate + 2 H(+) [RHEA:26426]
  L-glutamine + H2O = L-glutamate + NH4(+) [RHEA:15889]
  UTP + NH4(+) + ATP = CTP + ADP + phosphate + 2 H(+) [RHEA:16597]
  Regulation: Allosterically activated by GTP, when glutamine is the substrate; GTP has no effect on the reaction when ammonia is the substrate. The allosteric effector GTP functions by stabilizing the protein conformation that binds the tetrahedral intermediate(s) formed during glutamine hydrolysis. Inhibited by the product CTP, via allosteric rather than competitive inhibition.
  Function: Catalyzes the ATP-dependent amination of UTP to CTP with either L-glutamine or ammonia as the source of nitrogen. Regulates intracellular CTP levels through interactions with the four ribonucleotide triphosphates.
  Evidence for the pathway: by sequence model

Pathway: CTP biosynthesis via de novo pathway (pyrimidine metabolism) in Picosynechococcus sp. (strain ATCC 27264 / PCC 7002 / PR-6) (Agmenellum quadruplicatum).
